Pyridoxal 5'-phosphate biosynthesis in Mycobacterium bovis (strain BCG / Tokyo 172 / ATCC 35737 / TMC 1019)

Class: Cofactor biosynthesis

Member: Pyridoxal 5'-phosphate synthase subunit PdxS, gene pdxS (JTY_2625), UniProt C1AF77, EC 4.3.3.6
  aldehydo-D-ribose 5-phosphate + D-glyceraldehyde 3-phosphate + L-glutamine = pyridoxal 5'-phosphate + L-glutamate + phosphate + 3 H2O + H(+) [RHEA:31507]
  Evidence for the pathway: by sequence model
Member: Pyridoxal 5'-phosphate synthase subunit PdxT, gene pdxT (JTY_2623), UniProt C1AF75, EC 4.3.3.6, 3.5.1.2
  aldehydo-D-ribose 5-phosphate + D-glyceraldehyde 3-phosphate + L-glutamine = pyridoxal 5'-phosphate + L-glutamate + phosphate + 3 H2O + H(+) [RHEA:31507]
  L-glutamine + H2O = L-glutamate + NH4(+) [RHEA:15889]
  Function: Catalyzes the hydrolysis of glutamine to glutamate and ammonia as part of the biosynthesis of pyridoxal 5'-phosphate. The resulting ammonia molecule is channeled to the active site of PdxS.
  Evidence for the pathway: by sequence model
